MNXR178227: RXN-1161.c

Reaction: nitrite + 6 Reduced-ferredoxins = 6 Oxidized-ferredoxins + NH4(+) + H2O
Not balanced or not checked.
EC numbers: 1.7.7.-

The same reaction in each source database:
- ModelSEED rxn28196 (RXN-1161.c): Nitrite + 6 Reduced-ferredoxins = H2O + NH3 + 6 Oxidized-ferredoxins
